L-sorbosone dehydrogenase (PA2414)

Organism: Pseudomonas aeruginosa PAO1
Location: Cytoplasmic Membrane
General function: carbon utilization, cellular catabolic process, carbohydrate metabolic process
Specific function: oxidoreductase activity, acting on the CH-OH group of donors, quinone or similar compound as acceptor, quinone binding, catalytic activity

Gene Ontology:
Function: oxidoreductase activity, acting on the CH-OH group of donors, quinone or similar compound as acceptor; quinone binding; catalytic activity
Process: carbon utilization; cellular catabolic process; carbohydrate metabolic process